Organism: Homo sapiens
Source: DisGeNet, disease

Members (13):
AFF4, BMAL1, CHUK, CTNNB1, FGFR2, GPER1, GSK3B, LEFTY2, NRXN1, POLD1, PTEN, SETBP1, TP63

Category: Multiple congenital anomalies